Pathway: CTP biosynthesis via de novo pathway
Organism: Escherichia coli O127:H6 (strain E2348/69 / EPEC)

Class: Pyrimidine metabolism

Sub-pathway: CTP from UDP
Step 2 of 2: CTP synthase, gene pyrG (E2348C_3047), UniProt B7UHJ6, EC 6.3.4.2
  UTP + L-glutamine + ATP + H2O = CTP + L-glutamate + ADP + phosphate + 2 H(+) [RHEA:26426]
  L-glutamine + H2O = L-glutamate + NH4(+) [RHEA:15889]
  UTP + NH4(+) + ATP = CTP + ADP + phosphate + 2 H(+) [RHEA:16597]
  Regulation: Allosterically activated by GTP, when glutamine is the substrate; GTP has no effect on the reaction when ammonia is the substrate. The allosteric effector GTP functions by stabilizing the protein conformation that binds the tetrahedral intermediate(s) formed during glutamine hydrolysis. Inhibited by the product CTP, via allosteric rather than competitive inhibition.
  Function: Catalyzes the ATP-dependent amination of UTP to CTP with either L-glutamine or ammonia as the source of nitrogen. Regulates intracellular CTP levels through interactions with the four ribonucleotide triphosphates.
  Evidence for the pathway: by sequence model
